Targeting protein-protein interaction interfaces in COVID-19 drug discovery
Targeting protein-protein interaction interfaces in COVID-19 drug discovery. Chung-ke Chang, et al. Comput Struct Biotechnol J. 2021;19:2246-2255. PMC8064971, F2

Critical PPIs and proteins involved in the virus life cycle. The PPIs suitable for inhibitor design are highlighted in red. Host proteins involved in CoV processing might be candidates that can be targeted through the PPII strategy: these include primary cellular receptors for CoV, such as ACE2 or DPP4, and host proteases, such as TMPRSS2 or furin. Host receptors are recognized by CoV spike proteins and the binding of receptor and S1 domain of S protein subsequently activates the conformational changes of S protein. For host proteases, the serine protease TMPRSS2 is responsible for two distinct functions during the CoV infection, including an alternative pathway for viral entry and activation of S protein for virus-cell fusion . In parallel, the protease furin, which is predominantly expressed on the trans-Golgi network and intracellular vesicles, activates the S protein by cleaving at the S1/S2 cleavage site, thus facilitating membrane fusion , . PPII inhibitors targeting host receptors and proteases may provide a potent way to prevent CoV from entering host cells during the early stages of infection. During later stages of infection, N protein dimerization and interaction with viral RNA is required for formation of RNP complexes and viral assembly. Targeting N dimers using a PPII strategy is a potential mechanism of inhibiting late steps of viral production. (For interpretation of the references to colour in this figure legend, the reader is referred to the web version of this article.)

Text mining of the figure suggests these Homo sapiens genes: TMPRSS2, ACE2, FURIN, PPIA
Text mining of the figure suggests these Mus musculus genes: Tmprss2, Ace2, Furin, Ppia
